L-leucine biosynthesis in Buchnera aphidicola subsp. Macrosiphoniella ludovicianae

Class: Amino-acid biosynthesis

Sub-pathway: L-leucine from 3-methyl-2-oxobutanoate
Step 1 of 4: 2-isopropylmalate synthase, gene leuA, UniProt Q9EVG4, EC 2.3.3.13
  3-methyl-2-oxobutanoate + acetyl-CoA + H2O = (2S)-2-isopropylmalate + CoA + H(+) [RHEA:21524]
  Cofactors: Mn(2+)
  Location: Cytoplasm
  Evidence for the pathway: by sequence model
Step 2 of 4: 3-isopropylmalate dehydratase large subunit, gene leuC, UniProt Q9EVG2, EC 4.2.1.33
  (2R,3S)-3-isopropylmalate = (2S)-2-isopropylmalate [RHEA:32287]
  Cofactors: [4Fe-4S] cluster
  Function: Catalyzes the isomerization between 2-isopropylmalate and 3-isopropylmalate, via the formation of 2-isopropylmaleate.
  Evidence for the pathway: by sequence model
Step 3 of 4: 3-isopropylmalate dehydrogenase, gene leuB, UniProt Q9EVG3, EC 1.1.1.85
  (2R,3S)-3-isopropylmalate + NAD(+) = 4-methyl-2-oxopentanoate + CO2 + NADH [RHEA:32271]
  Cofactors: Mg(2+), Mn(2+)
  Location: Cytoplasm
  Function: Catalyzes the oxidation of 3-carboxy-2-hydroxy-4-methylpentanoate (3-isopropylmalate) to 3-carboxy-4-methyl-2-oxopentanoate. The product decarboxylates to 4-methyl-2 oxopentanoate.
  Evidence for the pathway: by sequence model
